1,6-anhydro-N-acetylmuramate degradation in Bacillus cereus (strain Q1)

Class: Amino-sugar metabolism

Member: Anhydro-N-acetylmuramic acid kinase, gene anmK (BCQ_2383), UniProt B9J0X9, EC 2.7.1.170
  1,6-anhydro-N-acetyl-beta-muramate + ATP + H2O = N-acetyl-D-muramate 6-phosphate + ADP + H(+) [RHEA:24952]
  Evidence for the pathway: by sequence model
